protein kinase activity enabled by prkacaa Drer
Organism: Danio rerio
Type: Gene Ontology causal activity model

Activities:
1. cAMP-dependent protein kinase activity, enabled by prkacaa [direct assay: PMID 34839138]

Gene products: prkacaa